N(omega),N(omega)-dimethyl-L-arginine(in) + L-ornithine(out) = N(omega),N(omega)-dimethyl-L-arginine(out) + L-ornithine(in)
Rhea reaction RHEA:72819

Participants:
- N(omega),N(omega)-dimethyl-L-arginine [Nω,Nω-dimethyl-L-argininium(1+)] (inside): CHEBI:58326; formula C8H19N4O2, charge 1; SMILES CN(C)C(=[NH2+])NCCC[C@H]([NH3+])C(=O)[O-]
- L-ornithine [L-ornithinium(1+)] (outside): CHEBI:46911; formula C5H13N2O2, charge 1; SMILES [NH3+]CCC[C@H]([NH3+])C(=O)[O-]
- N(omega),N(omega)-dimethyl-L-arginine [Nω,Nω-dimethyl-L-argininium(1+)] (outside): CHEBI:58326; formula C8H19N4O2, charge 1; SMILES CN(C)C(=[NH2+])NCCC[C@H]([NH3+])C(=O)[O-]
- L-ornithine [L-ornithinium(1+)] (inside): CHEBI:46911; formula C5H13N2O2, charge 1; SMILES [NH3+]CCC[C@H]([NH3+])C(=O)[O-]
Reaction SMILES (left to right): CN(C)C(=[NH2+])NCCC[C@H]([NH3+])C(=O)[O-].[NH3+]CCC[C@H]([NH3+])C(=O)[O-]>>CN(C)C(=[NH2+])NCCC[C@H]([NH3+])C(=O)[O-].[NH3+]CCC[C@H]([NH3+])C(=O)[O-]
Status: approved, transport across a membrane, chemically balanced.

Enzymes curated in Swiss-Prot (1 proteins, 1 organisms):
- Homo sapiens (Human): SLC25A2, Mitochondrial ornithine transporter 2 (Q9BXI2; experimental; PMID:26403849)

Literature: PMID:26403849
